# Acnat1 (Acyl-coenzyme A amino acid N-acyltransferase 1, A2AKK5, 1), Mus musculus

Lipid metabolism enzyme curated in SwissLipids (SLP:000001601). Curated reactions: 6.

- taurine + dodecanoyl-CoA => N-dodecanoyl-taurine + H+ + CoA [RHEA:50101]
- taurine + tetradecanoyl-CoA => H+ + N-tetradecanoyl-taurine + CoA [RHEA:50105]
- taurine + hexadecanoyl-CoA => CoA + H+ + N-hexadecanoyl-taurine [RHEA:50109]
- taurine + octadecanoyl-CoA => N-octadecanoyl-taurine + CoA + H+ [RHEA:50113]
- taurine + eicosanoyl-CoA => H+ + CoA + N-eicosanoyl-taurine [RHEA:50117]
- tetracosanoyl-CoA + taurine => N-tetracosanoyl-taurine + H+ + CoA [RHEA:50121]